Organism: Mus musculus
Source: miRTarBase
Content: experimentally tested microRNA to target interactions; genes are those of the organism named

Weak evidence from HITS-CLIP, PMID 21258322 (4):
- Rdh13 (retinol dehydrogenase 13 (all-trans and 9-cis))
- Csrnp2 (cysteine-serine-rich nuclear protein 2)
- Bace1 (beta-site APP cleaving enzyme 1)
- Gpcpd1 (glycerophosphocholine phosphodiesterase 1)

Weak evidence from HITS-CLIP, PMID 23142080 (1):
Hapln1

Weak evidence from HITS-CLIP, PMID 25083871 (5):
Ttc39b, Krt222, Zbtb34, Tet1, Pigh

microRNA: mmu-miR-3970
